Organism: Pseudomonas aeruginosa PAO1
Location: Cytoplasmic
General function: pathogenesis, cellular response to lipid, sphingosine catabolic process, sphingosine catabolic process

Protein: SphA (sphA, PA5325)